Causal activity model. Organism: Saccharomyces cerevisiae S288C.

1. activity of IRC3 [mutant phenotype: PMID 34398681]
   is causally upstream of or within regulation of mitochondrial translational elongation [mutant phenotype: PMID 34398681]

Gene products: IRC3

Model: enabled by IRC3 Scer